iUMN146_1321: Murein Recycling
Organism: Escherichia coli UM146
37 reactions and 28 genes.

- H2O + Two disacharide linked murein units, tripeptide crosslinked tetrapeptide (A2pm->D-ala) (middle of chain) → Two linked disacharide tetrapeptide and tripeptide murein units (uncrosslinked, middle of chain) in the periplasm. Murein D,D-endopeptidase (murein3px4p) (periplasm), encoded by UM146_00470 or mepA or pbpG.
- Two linked disacharide tetrapeptide and tripeptide murein units (uncrosslinked, middle of chain) → N-Acetyl-D-glucosamine(anhydrous)N-Acetylmuramyl-tripeptide + N-Acetyl-D-glucosamine(anhydrous)N-Acetylmuramyl-tetrapeptide in the periplasm. Murein lytic transglycosylase (murein4p3p) (periplasm), encoded by UM146_11120 or UM146_03930 or mltC or UM146_22730 or mltA or UM146_03085.
- N-Acetyl-D-glucosamine(anhydrous)N-Acetylmuramyl-tripeptide + H2O → L-alanine-D-glutamate-meso-2,6-diaminoheptanedioate + N-Acetyl-D-glucosamine(anhydrous)N-Acetylmuramic acid in the periplasm. N-Acetyl-D-glucosamine(anhydrous)N-Acetylmuramyl-tripeptide amidase (periplasm), encoded by UM146_04455 or UM146_02340 or UM146_21080.
- L-alanine-D-glutamate-meso-2,6-diaminoheptanedioate [periplasm] + ATP [cytosol] + H2O [cytosol] → L-alanine-D-glutamate-meso-2,6-diaminoheptanedioate [cytosol] + ADP [cytosol] + H+ [cytosol] + Phosphate [cytosol]. Tripeptide (LalaDgluMdap) transport via ABC system (periplasm), encoded by UM146_10125 and oppB and UM146_10845 and oppD and UM146_10835.
- L-alanine-D-glutamate-meso-2,6-diaminoheptanedioate + H2O → Meso-2,6-Diaminoheptanedioate + L-alanine-D-glutamate in the cytosol. L-alanyl-gamma-D-glutamyl-meso-diaminopimelate hydrolase, encoded by UM146_10145.
- L-alanine-D-glutamate ⇌ L-alanine-L-glutamate in the cytosol. L-alanyl-gamma-glutamate epimerase (EC 5.1.1.20), encoded by UM146_10150.
- L-alanine-L-glutamate + H2O → L-Alanine + L-Glutamate in the cytosol. L-alanyl-gamma-L-glutamate peptidase (EC 3.4.13.18), encoded by UM146_16030.
- L-alanine-D-glutamate-meso-2,6-diaminoheptanedioate + ATP + UDP-N-acetylmuramate → ADP + H+ + Phosphate + UDP-N-acetylmuramoyl-L-alanyl-D-gamma-glutamyl-meso-2,6-diaminopimelate in the cytosol. UDP-N-acetylmuramate:L-alanyl-gamma-D-glutamyl-meso-diaminopimelate ligase, encoded by UM146_21425.
- N-Acetyl-D-glucosamine(anhydrous)N-Acetylmuramic acid [periplasm] + H+ [periplasm] → N-Acetyl-D-glucosamine(anhydrous)N-Acetylmuramic acid [cytosol] + H+ [cytosol]. GlcNAc-anhMurNAc transport in via proton symport (periplasm), encoded by ampG.
- N-Acetyl-D-glucosamine(anhydrous)N-Acetylmuramic acid + H2O → N-Acetyl-D-glucosamine + 1,6-anhydrous-N-Acetylmuramate in the cytosol. N-Acetyl-D-glucosamine(anhydrous)N-Acetylmuramyl beta -1,4-N-acetylglucosaminidase, encoded by UM146_11790.
- N-Acetyl-D-glucosamine + ATP → N-Acetyl-D-glucosamine 6-phosphate + ADP + H+ in the cytosol. N-acetylglucosamine kinase (EC 2.7.1.59), encoded by UM146_11725.
- 1,6-anhydrous-N-Acetylmuramate + ATP + H2O → N-acetylmuramate 6-phosphate + ADP + H+ in the cytosol. 1,6-anhydrous-N-Acetylmuramate kinase, encoded by anmK.
- N-Acetyl-D-glucosamine(anhydrous)N-Acetylmuramyl-tripeptide [periplasm] + H+ [periplasm] → N-Acetyl-D-glucosamine(anhydrous)N-Acetylmuramyl-tripeptide [cytosol] + H+ [cytosol]. GlcNAc-anhMurNAc tripeptide transport in via proton symport (periplasm), encoded by ampG.
- N-Acetyl-D-glucosamine(anhydrous)N-Acetylmuramyl-tripeptide + H2O → L-alanine-D-glutamate-meso-2,6-diaminoheptanedioate + N-Acetyl-D-glucosamine(anhydrous)N-Acetylmuramic acid in the cytosol. N-Acetyl-D-glucosamine(anhydrous)N-Acetylmuramyl-tripeptide amidase, encoded by UM146_23330.
- N-Acetyl-D-glucosamine(anhydrous)N-Acetylmuramyl-tripeptide + H2O → N-Acetyl-D-glucosamine + 1,6-anhydrous-N-Acetylmuramyl-tripeptide in the cytosol. N-Acetyl-D-glucosamine(anhydrous)N-Acetylmuramyl-tripeptide beta -1,4-N-acetylglucosaminidase, encoded by UM146_11790.
- 1,6-anhydrous-N-Acetylmuramyl-tripeptide + H2O → L-alanine-D-glutamate-meso-2,6-diaminoheptanedioate + 1,6-anhydrous-N-Acetylmuramate in the cytosol. Anhydrous-N-Acetylmuramyl-tripeptide amidase, encoded by UM146_23330.
- N-Acetyl-D-glucosamine(anhydrous)N-Acetylmuramyl-tetrapeptide + H2O → L-alanine-D-glutamate-meso-2,6-diaminoheptanedioate-D-alanine + N-Acetyl-D-glucosamine(anhydrous)N-Acetylmuramic acid in the periplasm. N-Acetyl-D-glucosamine(anhydrous)N-Acetylmuramyl-tetrapeptide amidase (periplasm), encoded by UM146_04455 or UM146_02340 or UM146_21080.
- L-alanine-D-glutamate-meso-2,6-diaminoheptanedioate-D-alanine + H2O → L-alanine-D-glutamate-meso-2,6-diaminoheptanedioate + D-Alanine in the periplasm. Tetrapeptide L,D-carboxypeptidase (periplasm), no gene assigned.
- L-alanine-D-glutamate-meso-2,6-diaminoheptanedioate-D-alanine [periplasm] + ATP [cytosol] + H2O [cytosol] → L-alanine-D-glutamate-meso-2,6-diaminoheptanedioate-D-alanine [cytosol] + ADP [cytosol] + H+ [cytosol] + Phosphate [cytosol]. Tetrapeptide (LalaDgluMdapDala) transport via ABC system (periplasm), encoded by UM146_10855 and oppB and UM146_10845 and oppD and UM146_10835.
- L-alanine-D-glutamate-meso-2,6-diaminoheptanedioate-D-alanine + H2O → L-alanine-D-glutamate-meso-2,6-diaminoheptanedioate + D-Alanine in the cytosol. Tetrapeptide L,D-carboxypeptidase, encoded by ldcA.
- L-alanine-D-glutamate-meso-2,6-diaminoheptanedioate-D-alanine + ATP + UDP-N-acetylmuramate → ADP + H+ + Phosphate + UDP-N-acetylmuramoyl-L-alanyl-D-gamma-glutamyl-meso-2,6-diaminopimelate-D-alanine in the cytosol. UDP-N-acetylmuramate:L-alanyl-gamma-D-glutamyl-meso-diaminopimelate-D-alanine ligase, encoded by UM146_21425.
- H2O + UDP-N-acetylmuramoyl-L-alanyl-D-gamma-glutamyl-meso-2,6-diaminopimelate-D-alanine → D-Alanine + UDP-N-acetylmuramoyl-L-alanyl-D-gamma-glutamyl-meso-2,6-diaminopimelate in the cytosol. UDP-N-acetylmuramoyl-L-alanyl-D-gamma-glutamyl-meso-2,6-diaminopimelate-D-alanine L,D-carboxypeptidase, encoded by ldcA.
- N-Acetyl-D-glucosamine(anhydrous)N-Acetylmuramyl-tetrapeptide + H2O → D-Alanine + N-Acetyl-D-glucosamine(anhydrous)N-Acetylmuramyl-tripeptide in the periplasm. N-Acetyl-D-glucosamine(anhydrous)N-Acetylmuramyl-tetrapeptide L,D-carboxypeptidase (periplasmic), no gene assigned.
- N-Acetyl-D-glucosamine(anhydrous)N-Acetylmuramyl-tetrapeptide [periplasm] + H+ [periplasm] → N-Acetyl-D-glucosamine(anhydrous)N-Acetylmuramyl-tetrapeptide [cytosol] + H+ [cytosol]. GlcNAc-anhMurNAc tetrapeptide transport in via proton symport (periplasm), encoded by ampG.
- N-Acetyl-D-glucosamine(anhydrous)N-Acetylmuramyl-tetrapeptide + H2O → L-alanine-D-glutamate-meso-2,6-diaminoheptanedioate-D-alanine + N-Acetyl-D-glucosamine(anhydrous)N-Acetylmuramic acid in the cytosol. N-Acetyl-D-glucosamine(anhydrous)N-Acetylmuramyl-tetrapeptide amidase, encoded by UM146_23330.
- N-Acetyl-D-glucosamine(anhydrous)N-Acetylmuramyl-tetrapeptide + H2O → D-Alanine + N-Acetyl-D-glucosamine(anhydrous)N-Acetylmuramyl-tripeptide in the cytosol. N-Acetyl-D-glucosamine(anhydrous)N-Acetylmuramyl-tetrapeptide L,D-carboxypeptidase, encoded by ldcA.
- N-Acetyl-D-glucosamine(anhydrous)N-Acetylmuramyl-tetrapeptide + H2O → N-Acetyl-D-glucosamine + 1,6-anhydrous-N-Acetylmuramyl-tetrapeptide in the cytosol. N-Acetyl-D-glucosamine(anhydrous)N-Acetylmuramyl-tetrapeptide beta -1,4-N-acetylglucosaminidase, encoded by UM146_11790.
- 1,6-anhydrous-N-Acetylmuramyl-tetrapeptide + H2O → L-alanine-D-glutamate-meso-2,6-diaminoheptanedioate-D-alanine + 1,6-anhydrous-N-Acetylmuramate in the cytosol. Anhydrous-N-Acetylmuramyl-tetrapeptide amidase, encoded by UM146_23330.
- 1,6-anhydrous-N-Acetylmuramyl-tetrapeptide + H2O → D-Alanine + 1,6-anhydrous-N-Acetylmuramyl-tripeptide in the cytosol. Anhydrous-N-Acetylmuramyl-tetrapeptide L,D-carboxypeptidase, encoded by ldcA.
- H2O + Two disacharide linked murein units, pentapeptide crosslinked tetrapeptide (A2pm->D-ala) (middle of chain) → Two linked disacharide pentapeptide and tetrapeptide murein units (uncrosslinked, middle of chain) in the periplasm. Murein D,D-endopeptidase (murein5px4p) (periplasm), encoded by UM146_00470 or mepA or pbpG.
- H2O + Three disacharide linked murein units (tetrapeptide crosslinked tetrapeptide (A2pm->D-ala) & tetrapeptide corsslinked tetrapeptide (A2pm->D-ala)) (middle of chain) → Three disacharide linked murein units (tetrapeptide crosslinked tetrapeptide (A2pm->D-ala), one uncrosslinked tetrapaptide) (middle of chain) in the periplasm. Murein D,D-endopeptidase (murein4px4px4p) (periplasm), encoded by UM146_00470 or mepA or pbpG.
- Three disacharide linked murein units (tetrapeptide crosslinked tetrapeptide (A2pm->D-ala), one uncrosslinked tetrapaptide) (middle of chain) → N-Acetyl-D-glucosamine(anhydrous)N-Acetylmuramyl-tetrapeptide + Two disacharide linked murein units, tetrapeptide corsslinked tetrapeptide (A2pm->D-ala) (middle of chain) in the periplasm. Murein lytic transglycosylase (murein4px4p4p) (periplasm), encoded by UM146_03085 or UM146_11120 or mltC or UM146_03930 or UM146_22730 or mltA.
- H2O + Two disacharide linked murein units, tetrapeptide corsslinked tetrapeptide (A2pm->D-ala) (middle of chain) → Two linked disacharide tetrapeptide murein units (uncrosslinked, middle of chain) in the periplasm. Murein D,D-endopeptidase (murein4px4p) (periplasm), encoded by UM146_00470 or mepA or pbpG.
- Two linked disacharide tetrapeptide murein units (uncrosslinked, middle of chain) → 2 N-Acetyl-D-glucosamine(anhydrous)N-Acetylmuramyl-tetrapeptide in the periplasm. Murein lytic transglycosylase (murein4p4p) (periplasm), encoded by UM146_03930 or mltC or UM146_22730 or mltA or UM146_03085 or UM146_11120.
- H2O + Two disacharide linked murein units, tripeptide crosslinked tripeptide (A2pm->A2pm) (middle of chain) → Two linked disacharide tripeptide murein units (uncrosslinked, middle of chain) in the periplasm. Murein L,D-endopeptidase (murein3px3p) (periplasm), no gene assigned.
- Two linked disacharide tripeptide murein units (uncrosslinked, middle of chain) → 2 N-Acetyl-D-glucosamine(anhydrous)N-Acetylmuramyl-tripeptide in the periplasm. Murein lytic transglycosylase (murein3p3p) (periplasm), encoded by UM146_11120 or mltC or UM146_03930 or UM146_22730 or mltA or UM146_03085.
- H2O + Two disacharide linked murein units, pentapeptide corsslinked tripeptide (A2pm->A2pm) (middle of chain) → Two linked disacharide pentapeptide and tripeptide murein units (uncrosslinked, middle of chain) in the periplasm. Murein L,D-endopeptidase (murein5px3p) (periplasm), no gene assigned.

Genes: ldcA, UM146_10855, oppB, UM146_10845, oppD, UM146_10835, UM146_10125, UM146_11725, UM146_23330, UM146_04455, UM146_02340, UM146_21080, UM146_11790, ampG, UM146_10150, anmK, UM146_10145, UM146_16030, UM146_00470, mepA, pbpG, UM146_03930, mltC, UM146_22730, mltA, UM146_03085, UM146_11120, UM146_21425